MNXR192701: reaction in the MetaNetX namespace

Reaction: UDP-N-acetylbacillosamine (MNXM1104914) + D-alanine (MNXM1105731) + H(+) (MNXM1) = UDP-2-acetamido-4-(D-alanylamino)-2,4,6-trideoxy-alpha-D-glucopyranose (MNXM1130083) + H2O (WATER)
Mass and charge balanced.
Compounds:
- UDP-N-acetylbacillosamine (MNXM1104914; chebi:63277), C17H27N4O15P2, charge -1, SMILES CC(=O)N[C@H]1[C@@H](OP(=O)([O-])OP(=O)([O-])OC[C@H]2O[C@@H](N3C=CC(=O)NC3=O)[C@H](O)[C@@H]2O)O[C@H](C)[C@@H]([NH3+])[C@@H]1O
- D-alanine (MNXM1105731; chebi:57416), C3H7NO2, charge 0, SMILES C[C@@H]([NH3+])C(=O)[O-]
- H(+) (MNXM1; mnx:PROTON), H, charge 1, SMILES [H+]
- UDP-2-acetamido-4-(D-alanylamino)-2,4,6-trideoxy-alpha-D-glucopyranose (MNXM1130083; keggC:C22247), C20H33N5O16P2, charge 0, SMILES CC(=O)N[C@H]1[C@@H](OP(=O)(O)OP(=O)(O)OC[C@H]2O[C@@H](N3C=CC(=O)NC3=O)[C@H](O)[C@@H]2O)O[C@H](C)[C@@H](NC(=O)[C@@H](C)N)[C@@H]1O
- H2O (WATER; mnx:WATER), H2O, charge 0, SMILES [H]O[H]

The same reaction in each source database:
- KEGG R12557: UDP-2-acetamido-4-amino-2,4,6-trideoxy-alpha-D-glucose + D-Alanine <=> UDP-2-acetamido-4-(D-alanylamino)-2,4,6-trideoxy-alpha-D-glucopyranose + H2O
